A KEGG ortholog group

## Pathways
* NF-kappa B signaling pathway (map04064)
* NOD-like receptor signaling pathway (map04621)
* IL-17 signaling pathway (map04657)
* TNF signaling pathway (map04668)
* Alcoholic liver disease (map04936)
* Pathogenic Escherichia coli infection (map05130)
* Shigellosis (map05131)
* Salmonella infection (map05132)

The ortholog described above: TAK1-binding protein 3
KEGG ortholog K12793
Symbol: MAP3K7IP3, TAB3

## Genes in model organisms
* Homo sapiens (human): TAB3
* Mus musculus (house mouse): Tab3
* Rattus norvegicus (rat): Tab3
* Danio rerio (zebrafish): tab3

## References
* Jin G et al. Identification of a human NF-kappaB-activating protein, TAB3. Proc Natl Acad Sci U S A 101:2028-33 (2004) doi:10.1073/pnas.0307314101
